MNXR174495: tumor necrosis factor alpha-converting enzyme

Reaction: a TNF-alpha precursor (MNXM13046) = an active TNF-alpha (MNXM15695)
Not balanced or not checked.
Compounds:
- a TNF-alpha precursor (MNXM13046; metacycM:TNF-alpha)
- an active TNF-alpha (MNXM15695; metacycM:active-TNF)
EC numbers: 3.4.24.86 (ADAM 17 endopeptidase)

The same reaction in each source database:
- ModelSEED rxn18159 (tumor necrosis factor alpha-converting enzyme; 3.4.24.86-RXN.c; ADAM 17 endopeptidase; TACE): TNF-alpha = active-TNF
